One subsystem of Curated model of A. baumannii AYE (BioModels MODEL2406250007), a genome-scale metabolic model of Acinetobacter baumannii AYE: 2 reactions and 2 genes.

1. H2O transport via diffusion
   H2O [extracellular space] <=> H2O [cytosol]

2. Ammonia reversible transport
   Ammonium [extracellular space] <=> Ammonium [cytosol]
   Genes: ABAYE_RS04225 or ABAYE_RS17655

Genes: ABAYE_RS04225, ABAYE_RS17655

Subsystem: Transport, Extracellular